bifenox
Mus musculus, Comparative Toxicogenomics Database, MeSH C050421

Interactions in context:
- bifenox binds to and results in increased activity of AHR protein (PMID 18835618)
- bifenox binds to and results in increased activity of NR1I2 protein (PMID 21115097)
